Cobalamin regulon
Synechococcus sp. PCC 7002, RegPrecise 3

Biological process: Cobalamin biosynthesis
Effector: Adenosylcobalamin
Regulator family: RF00174
Regulog: Cobalamin - Cyanobacteria
Regulator type: RNA regulatory element
Size: 4 genes in 1 operons
Method: comparative genomics reconstruction; positions are relative to the first gene's start codon

Regulated operons:
- btuB-cpdA-btuF1-btuC1. Element: ATATAATTAGACTCT... at -512 (score 62.1). Genes: btuB (SYNPCC7002_A0637): Outer membrane vitamin B12 receptor BtuB; cpdA (SYNPCC7002_A0636): Metallo-dependent phosphatases; btuF1 (SYNPCC7002_A0635): Vitamin B12 ABC transporter, B12-binding component BtuF1; btuC1 (SYNPCC7002_A0634): Vitamin B12 ABC transporter, permease component BtuC1.
